Candidate Mus musculus genes, from OCR of the figure and alias matching: Egfr, Egf, Apk

Caption: Model of lead (Pb2+)-induced activation of the IL-8 gene. The diagram presents a signaling pathway leading to the induction of the IL-8 gene in human AGS cells (human caucasian gastric adenocarcinoma) after the administration of 0.1 μM Pb(NO3)2. Pb2+ activates the epidermal growth factor receptor (EGFR) and p42/44 mitogen activated protein (MAP) kinase phosphorylation, which then activates the protein heterodimeric transcriptional factor AP-1 (containing the c-jun protein), resulting in the activation of IL-8 gene expression. The use of EGFR inhibitors (PD153035 and AG1478) resulted in a decrease in IL-8 gene expression, but EGFR inhibitors were unable to fully abolish Pb(NO3)2-induced IL-8 gene expression. The use of a MAP kinase kinase (MEK) inhibitor (PD98059) significantly suppressed IL-8 gene expression.
Paper: Lead (Pb) Exposure Enhances Expression of Factors Associated with Inflammation. Emilia Metryka, et al. Int J Mol Sci. 2018 Jun;19(6):1813. PMC6032409, Figure 1
Pathway figure: Lead (Pb2+)-induced activation of the IL-8 gene
